Variant: TNFRSF11A mutation
KEGG variant 8792v1, Homo sapiens
Type: Loss of function
Gene: TNFRSF11A  TNF receptor superfamily member 11a

Variations:
  mutations; OmimVar: 603499

Networks:
  TNF signaling (nt06516)

Diseases:
  Osteopetrosis (H00436)

References:
  Guerrini MM et al. Human osteoclast-poor osteopetrosis with hypogammaglobulinemia due to TNFRSF11A (RANK) mutations. Am J Hum Genet 83:64-76 (2008) doi:10.1016/j.ajhg.2008.06.015
